# Tfe3 (transcription factor E3)

Organism: Mus musculus
Source: TRRUST v2
Content: regulatory links found by sentence-based text mining and checked by hand

Repressed targets (1):
- Txnip (thioredoxin interacting protein): PMID 24037087

Targets, direction not stated (1):
- Ppargc1a (peroxisome proliferative activated receptor, gamma, coactivator 1 alpha): PMID 25736533
